MNXR173982: methionine S-oxide reductase (R-form oxidizing)

Reaction: L-methionine residue + Ox-Thioredoxin + H2O = H(+) + L-methionine (R)-S-oxide residue + Red-Thioredoxin
Mass and charge balanced.
Compounds:
- L-methionine residue (MNXM1928; chebi:16044), C5H9NOS*2, charge 0, SMILES [*]N[C@@H](CCSC)C([*])=O
- Ox-Thioredoxin (MNXM729080; seedM:cpd27735), C10H13N4O4S2*4, charge 1, SMILES [*][NH2+]C1CSSCC(C([*])=O)NC(=O)C([*])NC(=O)C([*])NC1=O
- H2O (WATER; mnx:WATER), H2O, charge 0, SMILES [H]O[H]
- H(+) (MNXM1; mnx:PROTON), H, charge 1, SMILES [H+]
- L-methionine (R)-S-oxide residue (MNXM731287; chebi:45764), C5H9NO2S*2, charge 0, SMILES [*]N[C@@H](CC[S@@](C)=O)C([*])=O
- Red-Thioredoxin (MNXM741336; seedM:cpd28060), C10H14N4O4S2*4, charge 0, SMILES [*][NH2+]C(C[S-])C(=O)NC([*])C(=O)NC([*])C(=O)NC(CS)C([*])=O
EC numbers: 1.8.4.12 (peptide-methionine (R)-S-oxide reductase)

The same reaction in each source database:
- ModelSEED rxn17270 (methionine S-oxide reductase (R-form oxidizing); 1.8.4.12-RXN.c; MsrB; PilB; SelR; SelX; methionine S-oxide reductase (ambiguous); methionine sulfoxide reductase (ambiguous); methionine sulfoxide reductase B; pMSR; pRMsr; peptide-methionine (R)-S-oxide reductase; peptide-methionine:thioredoxin-disulfide S-oxidoreductase [methionine (R)-S-oxide-forming]; selenoprotein R): H2O + Ox-Thioredoxin + Protein-L-methionine = Protein-L-methionine-R-S-oxides + Red-Thioredoxin
